Nr5a2 (nuclear receptor subfamily 5, group A, member 2)
Mus musculus, PhosphoSitePlus regulatory sites

Protein type: DNA-binding; Nuclear receptor; Transcription factor
UniProt: P45448

Modified sites with a known effect (2):
- K173 sumoylation: KCIDVGMkLEAVRAD | domain zf-C4 | function: intracellular localization | process: transcription, inhibited | PMID 19125815
- K289 sumoylation: HFPSRAIkSEYPDPY | function: protein processing; intracellular localization | process: transcription, inhibited | PMID 19125815; 28094767
